Pathway figure: Exploratory proteomic analysis implicates the alternative complement cascade in primary CNS vasculitis
Paper: Exploratory proteomic analysis implicates the alternative complement cascade in primary CNS vasculitis. Caleigh Mandel-Brehm, et al. Neurology. 2019 Jul 30;93(5):e433-e444. PMC6693432, F5
Text mining of the figure suggests these Homo sapiens genes: MASP1, MASP2, CFH, CFI, SERPING1, FCN3, C3, CFB, CFD, C2, C4A, CD55, CR1, CFP, C3AR1, CR2, CS, C5, C6, C7, C9, CD59, CLU, VTN

Caption: Molecular phenotype in primary angiitis of the CNS (PACNS) CSF is informed by proteomic comparison of CSF between PACNS and noninflammatory control (NIC) cohorts. Molecular data are overlaid onto the complement cascade pathway (adapted from KEGG, hsa04610). Fold change in protein abundance between PACNS and NIC was evaluated for all proteins annotated in the pathway. Proteins are reported as elevated (red, >1.5 fold significant increase in PACNS), unchanged (pink, not significantly changed in PACNS), decreased (blue, >1.5 fold significant reduction in PACNS), or not observed (white, no abundance in NIC or PACNS). The prediction for C3 and C5 convertase activity (activated, yellow; inhibited, gray) is informed specifically by molecular changes observed in the complement regulatory proteins CFP, complement C4 binding protein (C4BP), CD59, and CD55. The proposed model predicts a shift toward activation of the alternative pathway (CFP, CD55), active inhibition of classical pathway (C4BPA and C4BPB), and elevated signaling from the terminal cascade (CD59).
